Organism: Chlamydia pneumoniae (Chlamydophila pneumoniae)

Sub-pathway: CoA from (R)-pantothenate
Step 5 of 5: Dephospho-CoA kinase, gene coaE (CPn_0611), UniProt Q9Z7U3, EC 2.7.1.24
  3'-dephospho-CoA + ATP = ADP + CoA + H(+) [RHEA:18245]
  Location: Cytoplasm
  Function: Catalyzes the phosphorylation of the 3'-hydroxyl group of dephosphocoenzyme A to form coenzyme A.
  Evidence for the pathway: by sequence model

Pathway: coenzyme A biosynthesis (cofactor biosynthesis) in Chlamydia pneumoniae (Chlamydophila pneumoniae).
